MNXR167068: reaction in the MetaNetX namespace

Reaction: ethanolamine (MNXM218) + (5Z,8Z,11Z,14Z,17Z)-eicosapentaenoate (MNXM727959) = (5Z,8Z,11Z,14Z,17Z-eicosapentaenoyl) ethanolamine (MNXM51881) + H2O (WATER)
Mass and charge balanced.
Compounds:
- ethanolamine (MNXM218; chebi:57603), C2H8NO, charge 1, SMILES [NH3+]CCO
- (5Z,8Z,11Z,14Z,17Z)-eicosapentaenoate (MNXM727959; chebi:58562), C20H29O2, charge -1, SMILES CC/C=C\C/C=C\C/C=C\C/C=C\C/C=C\CCCC(=O)[O-]
- (5Z,8Z,11Z,14Z,17Z-eicosapentaenoyl) ethanolamine (MNXM51881; chebi:71467), C22H35NO2, charge 0, SMILES CC/C=C\C/C=C\C/C=C\C/C=C\C/C=C\CCCC(=O)NCCO
- H2O (WATER; mnx:WATER), H2O, charge 0, SMILES [H]O[H]

The same reaction in each source database:
- Rhea 35519: (5Z,8Z,11Z,14Z,17Z-eicosapentaenoyl) ethanolamine + H2O = (5Z,8Z,11Z,14Z,17Z)-eicosapentaenoate + ethanolamine
